(2R,3S)-2,3-Dimethylmalate (cpd02292) in ModelSEED biochemistry

formula C6H8O5, charge -2, mass 160.0

Consumed in:
- (2R,3S)-2,3-Dimethylmalate <=> H2O + Dimethylmaleic acid (rxn02203)
- (2R,3S)-2,3-Dimethylmalate <=> Pyruvate + Propionate (rxn05988)